cd74b (ZFIN:ZDB-GENE-990910-10)
GO-CAM causal activity model. Organism: Danio rerio.

Annotated activities:
- cd74b acts causally upstream of or within neuromast development [genetic interaction: PMID 22210003]
- cd74b acts causally upstream of or within inner ear development [genetic interaction: PMID 22210003]